3-[(2E,5R)-5-hydroxy-7-oxabicyclo[4.1.0]heptan-2-ylidene]-2-oxopropanoate (cpd34119) in ModelSEED biochemistry

formula C9H9O5, charge -1, mass 197.167; SMILES O=C([O-])C(=O)/C=C1\CC[C@@H](O)[C@@H]2O[C@H]12; InChIKey AWPQUULTGMQXTH-UXOMXHMNSA-M

MetaCyc CPD-17551

Formed in:
- NAD-P-OR-NOP + 3-[(2S,5R)-5-hydroxy-7-oxabicyclo[4.1.0]heptan-2-yl]-2-oxopropanoate <=> H+ + NADH-P-OR-NOP + 3-[(2E,5R)-5-hydroxy-7-oxabicyclo[4.1.0]heptan-2-ylidene]-2-oxopropanoate (rxn44236, EC 1.3.1.aa)
- O2 + Donor-H2 + 3-[(1E,4R)-4-hydroxycyclohex-2-en-1-ylidene]-2-oxopropanoate <=> H2O + Acceptor + 3-[(2E,5R)-5-hydroxy-7-oxabicyclo[4.1.0]heptan-2-ylidene]-2-oxopropanoate (rxn44787)
Consumed in:
- 3-[(2E,5R)-5-hydroxy-7-oxabicyclo[4.1.0]heptan-2-ylidene]-2-oxopropanoate <=> 3-[(2Z,5R)-5-hydroxy-7-oxabicyclo[4.1.0]heptan-2-ylidene]-2-oxopropanoate (rxn42793, EC 5.3.3.19)